Organism: Homo sapiens

Regulation collected from pathway and interaction resources:
- PPP2R1A (Serine/threonine-protein phosphatase 2A 65 kDa regulatory subunit A alpha isoform) activates [this gene product] [BioGRID, DIP, HINT, HPRD, InnateDB, IntAct, Lit-BM-17, SIGNOR, Wang; PMID 21159657, 17529992, 19915589, 12370081, 16769727, 17055435, 17174897, 17274953, 17540176, 18394995, 18715871, 18782753, 18922469, 19156129, 19916524, 23752926, 24100351, 26496610, 27880917, 28330616, 29273778, 32315618, 33243860, 33633399, 33961781, 34762484, 35271311, 35924897, 36869814, 37761890, 38123684, 38150499, 38570683, 38582449, 8617797, 15761952, 17374643, 17632056, 19293187, 19818709, 22379092, 23443559, 24841198, 16039140]
- SRC (Proto-oncogene tyrosine-protein kinase Src) inhibits [this gene product] [PhosphoSite, Reactome, SIGNOR, iPTMnet, phosphoELM; PMID 10978272, 12921784, 1325671, 16286244, 17303700, 17394530, 17635907, 18208556, 20558158, 21292165, 21554241, 21791414, 22299660, 22771321, 23222956, 23251465, 23436320, 23926298, 24395787, 24676687, 24997451, 25003662, 25726524, 25931585, 26378614, 27013170, 31992581, 32130916, 23796501]
- IGBP1 (Immunoglobulin-binding protein 1) activates [this gene product] [BioGRID, HINT, HPRD, HuRI, InnateDB, IntAct, KEGG, Lit-BM-17; PMID 10441131, 11371618, 18782753, 19156129, 23591866, 23892082, 26496610, 27880917, 28330616, 33961781, 35271311, 9647778, 21988832, 32296183, 16085932, 20092282, 21454489, 24145130, 24484909]
- PPP2R5C (Serine/threonine-protein phosphatase 2A 56 kDa regulatory subunit gamma isoform) activates [this gene product] [BioGRID, HINT, HPRD, IntAct, Lit-BM-17, SIGNOR, SPIKE, Wang; PMID 10675325, 1328865, 16456541, 17086192, 17174897, 18782753, 19156129, 19716788, 19915589, 21460856, 27880917, 28330616, 35271311, 35924897, 7592815, 11929880, 15380617, 8703017]
- PPP2R2A (Serine/threonine-protein phosphatase 2A 55 kDa regulatory subunit B alpha isoform) inhibits [this gene product] [HINT, HPRD, SIGNOR, Wang; PMID 1328247, 18782753, 18922469, 19156129, 19915589, 20711181, 26496610, 27880917, 28330616, 32950569, 35271311, 38123684, 19114990]
- AKT1 (RAC-alpha serine/threonine-protein kinase) inhibits [this gene product] [Adhesome, HINT, HPRD, IntAct, PhosphoPoint, SPIKE; PMID 11839802, 12637511, 16044149, 21159657, 18191226, 20186153, 26256536, 27563096, 11438723]
- PPME1 (Protein phosphatase methylesterase 1) inhibits [this gene product] [HINT, SIGNOR; PMID 18394995, 18782753, 19156129, 24841198, 27880917, 28330616, 33961781, 35271311, 35924897]
- PPP2R1B (Serine/threonine-protein phosphatase 2A 65 kDa regulatory subunit A beta isoform) activates [this gene product] [HINT, HPRD, IntAct, SIGNOR, Wang; PMID 11313937, 12370081, 17540176, 18715871, 18782753, 19156129, 28330616, 35271311, 19114990]
- STRN (Striatin) activates [this gene product] [HINT, HPRD, IntAct, SIGNOR; PMID 18782753, 26496610, 28330616, 33961781, 35271311, 10681496, 29802198]
- MAPK14 (Mitogen-activated protein kinase 14) acts on [this gene product] [ACSN, InnateDB; PMID 11274345, 12738796, 15187187, 18039929, 15569672]
- STRN4 (Striatin-4) activates [this gene product] [HINT, SIGNOR; PMID 18782753, 26496610, 28330616, 35271311, 29802198]
- RPS6KB1 (Ribosomal protein S6 kinase beta-1) acts on [this gene product] [HPRD, PhosphoPoint, SPIKE; PMID 10200280, 11438723, 16109716, 16899564]
- CFL1 (Cofilin-1) inhibits [this gene product] [Adhesome; PMID 11093160, 20133759, 8864841]
- MAPK1 (Mitogen-activated protein kinase 1) inhibits [this gene product] [Adhesome, HPRD, PhosphoPoint; PMID 10592173, 12624094, 12840032]
- MID1 (E3 ubiquitin-protein ligase MID1) inhibits [this gene product] [HINT, SIGNOR; PMID 22613722, 25207814, 11685209]
- PXN (Paxillin) inhibits [this gene product] [Adhesome, HPRD; PMID 10675325, 10985776, 12198769]
- JAK2 (Tyrosine-protein kinase JAK2) inhibits (majority of sources) or activates [this gene product] [HPRD, NetPath, PhosphoPoint, SPIKE, Wang; PMID 11440634, 7651724]
- LCMT1 (Leucine carboxyl methyltransferase 1) activates [this gene product] [HINT, SIGNOR; PMID 21292165, 18394995]
- PRKCA (Protein kinase C alpha type) inhibits [this gene product] [Adhesome; PMID 10592173, 9675027]
- SET (Protein SET) inhibits [this gene product] [HPRD, MPPI, SIGNOR; PMID 9353299, 21806989]
- TIPRL (TIP41-like protein) inhibits [this gene product] [HINT, SPIKE; PMID 17384681, 23892082]
- TLX1 (T-cell leukemia homeobox protein 1) inhibits [this gene product] [HINT, HPRD, Lit-BM-17, SIGNOR, SPIKE; PMID 15897879, 9009195]
- VASP (Vasodilator-stimulated phosphoprotein) inhibits [this gene product] [Adhesome; PMID 7656973, 8836115]
- BCAR1 (Breast cancer anti-estrogen resistance protein 1) inhibits [this gene product] [Adhesome; PMID 11593413]
- BMPR1B (Bone morphogenetic protein receptor type-1B) acts on [this gene product] [HPRD, PhosphoPoint; PMID 15761153]
- CAV1 (Caveolin-1) inhibits [this gene product] [Adhesome, Wang; PMID 14645548]
- CLN8 (Protein CLN8) activates [this gene product] [SIGNOR; PMID 30453012]
- MAPK3 (Mitogen-activated protein kinase 3) acts on [this gene product] [HPRD, PhosphoPoint; PMID 12624094]
- MPG (DNA-3-methyladenine glycosylase) inhibits [this gene product] [SIGNOR; PMID 25207814]
- NEDD9 (Enhancer of filamentation 1) inhibits [this gene product] [Adhesome; PMID 16352661]
- NOSIP (Nitric oxide synthase-interacting protein) inhibits [this gene product] [SIGNOR; PMID 25546391]
- PCSK7 (Proprotein convertase subtilisin/kexin type 7) activates [this gene product] [SIGNOR; PMID 11259586]
- PRKCD (Protein kinase C delta type) acts on [this gene product] [HPRD, PhosphoPoint; PMID 11959144]
- RACK1 (Small ribosomal subunit protein RACK1) activates [this gene product] [SIGNOR; PMID 24726876]
- Signalling regulators without a cited paper, each acts on [this gene product]: CDK1 [PhosphoSite]; INSR [PhosphoSite, iPTMnet, phosphoELM]; LCK [PhosphoSite, Reactome, iPTMnet, phosphoELM]
- Signalling regulators without a cited paper, each activates [this gene product]: CDK3, EGF [Wang]; EGFR [PhosphoSite, Wang, iPTMnet, phosphoELM]; HAT1, KAT7, POFUT1 [Cui2007, Wang]; IGF1, IGFBP1 [KEGG]; RSKR [PhosphoNetworks, Wang]; TGFBR2 [KEGG, Wang]
- Signalling regulators without a cited paper, each inhibits [this gene product]: MTOR [Wang]; PPP1R17 [KEGG]
- CREB1 (Cyclic AMP-responsive element-binding protein 1) induces transcription of [this gene product] [ExTRI, HOCOMOCO, JASPAR, NTNU.Curated, TRRUST, DoRothEA confidence A; PMID 17526027, 19155497, 19750005]
- ETS1 (Protein C-ets-1) induces transcription of [this gene product] [ExTRI, NTNU.Curated; PMID 19750005]
- hsa-miR-125b targets the mRNA of [this gene product] [miRecords; PMID 21935352]
- hsa-miR-133a-3p targets the mRNA of [this gene product] [miRTarBase; PMID 33501869]
- hsa-miR-675 targets the mRNA of [this gene product] [miRTarBase; PMID 32481626]
- Phosphorylation at Thr304 by CDK1 [PhosphoSite]
- Phosphorylation at Tyr307 by SRC [PhosphoSite, Reactome, SIGNOR, phosphoELM; PMID 23796501]; LCK [PhosphoSite, Reactome, phosphoELM]; INSR [PhosphoSite, phosphoELM]; EGFR [PhosphoSite, phosphoELM]
- Binding partners, no direction known: CCNG1 [HPRD, Wang; PMID 11956189]; CCNG2 [HPRD, SPIKE; PMID 11956189, 16189514]; DVL1 [SPIKE; PMID 10644691]; DVL3 [CancerCellMap, Cui2007, HPRD, SPIKE, Wang; PMID 10644691]; ETF1 [HPRD, Lit-BM-17; PMID 9003791]; IKBKG [HINT, IntAct; PMID 16126728, 16129692]; ISYNA1 [HPRD, SPIKE; PMID 16169070]; JAG1 [Cui2007, Wang]; JAG2 [Cui2007, Wang]; KISS1R [DOMINO, Lit-BM-17; PMID 18977201]; MRPS26 [HPRD, SPIKE; PMID 16169070]; PPFIA1 [Adhesome, HINT; PMID 18782753, 19156129, 26496610, 27880917, 28330616, 35271311]; [this gene product] [HINT, NetPath; PMID 17174897, 29273778, 10644691, 18299321]; PPP2CB [HINT, Wang; PMID 27880917, 35271311]; PPP2R2C [HINT, IntAct; PMID 19156129, 24126060, 33961781]; PPP2R3B [HINT, Lit-BM-17, Wang; PMID 10629059, 18782753, 23752926, 27880917, 35271311]; PPP2R5B [HINT, HPRD, IntAct, Lit-BM-17, SPIKE, Wang; PMID 16456541, 18782753, 27880917, 28330616, 33961781, 35271311, 7592815, 22379092, 8703017]; PPP2R5D [HINT, Wang; PMID 18782753, 19156129, 26496610, 27880917, 28330616, 35271311, 38150499]; PPP2R5E [HINT, HPRD, Wang; PMID 18782753, 19156129, 26496610, 27880917, 28330616, 35271311, 8703017]; PTN [HPRD, SPIKE; PMID 16169070, 16713569]; PTPA [HINT, Wang; PMID 19156129, 24100351, 25003389]; RRAS [HPRD, SPIKE, Wang; PMID 17163575]; SGO1 [HINT, HPRD, IntAct, SPIKE, Wang; PMID 16541025, 18716626, 19716788, 27880917, 28330616, 33961781, 35271311, 17145710]; SGO2 [HINT, HPRD, SPIKE; PMID 16541025, 33961781, 17145710]; SMAD4 [Cui2007, Wang]; STAT5A [HPRD, NetPath, SPIKE; PMID 11440634]; STAT5B [HPRD, NetPath; PMID 11440634]; STRIP1 [HINT, IntAct; PMID 18782753, 19156129, 25531779, 26496610, 28330616, 33633399, 33961781, 35271311]; STRN3 [BioGRID, HINT; PMID 10681496, 18782753, 26496610, 28330616, 33633399, 33961781, 35271311]; TRIP13 [HPRD, HuRI, IntAct, SPIKE; PMID 16189514, 19060904, 32296183]
- Binding partners, no direction known: TSC2 [HPRD, InnateDB, SPIKE, Wang; PMID 17163575, 18487611]

Intercellular roles and location: intracellular
SIGNOR pathways: COVID-19 Causal Network; SARS-CoV STRESS GRANULES
NetPath pathways: Brain-derived neurotrophic factor (BDNF); Fibroblast growth factor-1 (FGF1); Interleukin-3 (IL-3); Prolactin; Transforming growth factor beta (TGF-beta) receptor; Tumor necrosis factor (TNF) alpha; Wnt
SignaLink pathways: WNT

Target: PPP2CA
Identifier: P67775
Protein name: Serine/threonine-protein phosphatase 2A catalytic subunit alpha isoform